Organism: Homo sapiens
Category: Drug Action

## Compounds and other labels in the diagram
Succimer

Pathway: Succimer Drug Metabolism Action Pathway (PW144683)